Organism: Homo sapiens

Causal relations, from stimulus to outcome:
YY1 (Transcriptional repressor protein YY1) increases the expression of Polycomb repressive complex 2 (complex).
  Evidence (PMID 17158804): YY1 REPO domain is necessary and sufficient for PcG transcriptional repression, Polycomb recruitment to DNA, and methylation of histone H3 on lysine 27

Polycomb repressive complex 2 (complex: EED, RBBP4, SUZ12, EZH2, AEBP2) represses the expression of PAX7 by transcriptional regulation.
  Evidence (PMID 20887952): The results presented above demonstrate a signal-dependent interaction between p38a, YY1, and EZH2 on the chromatin of the Pax7 regulatory elements that coincides with p38-mediated repression of Pax7 at early stages of myoblast differentiation.

PAX7 (Paired box protein Pax-7) increases the expression of MYOD1 by transcriptional regulation (indirect).
  Evidence (PMID 18854138; Homo sapiens): Our cell-based assays and in vitro studies reveal a tight codependent partnership between foxo3 and pax3/7 to coordinately recruit rna polymerase ii and form a preinitiation complex (pic) to activate myod transcription in myoblasts.

PAX7 destabilizes MYOD1 (indirect).
  Evidence (PMID 17548510; Mus musculus): Previously, we showed that Pax7 overexpression in adult primary myoblasts down-regulates MyoD and prevents myogenin induction, inhibiting myogenesis. We show that Pax7 prevents muscle differentiation independently of its transcriptional activity, affecting MyoD function. [...] Pax7 expression affects MyoD protein stability

PAX7 down-regulates Skeletal_muscle_differentiation (phenotype) (indirect).
  Evidence (PMID 22493066; Homo sapiens, skeletal muscle, satellite cell): Constitutive Notch Activation Upregulates Pax7 and Promotes the Self-Renewal of Skeletal Muscle Satellite Cells

PAX7 up-regulates Quiescence (phenotype) (indirect).
  Evidence (PMID 15843801; Homo sapiens): We have identified a new cell population that expresses the transcription factors pax3 and pax7 (paired box proteins 3 and 7) but no skeletal-muscle-specific markers.
  Evidence (PMID 15501225; skeletal muscle): Our work presented here provides a possible mechanism involving Pax-7 that allow satellite cells to exit the cell cycle, down-regulate MyoD, and prevent myogenin induction, phenotypes characteristic of the quiescent satellite cell.

MYOD1 (Myoblast determination protein 1) up-regulates Skeletal_muscle_differentiation (phenotype) (indirect).
  Evidence (PMID 8288123; Homo sapiens): The myogenic regulators myod, myogenin, myf5, and mrf4 share -80% amino acid identity within a basic helix-loop-helix (bHLH) motif that mediates dimerization and dna binding. [...] myogenic bHLH proteins form heterodimers with ubiquitous bHLH proteins, known as e proteins, and activate the transcription of muscle-specific genes by binding to the e-box consensus sequence (canntg) in muscle gene promoters and enhancers.

TNFRSF1A (Tumor necrosis factor receptor superfamily member 1A) up-regulates the activity of TRADD by binding.
  Evidence (PMID 11502070; Homo sapiens): The death domain of tnfrsf1a provides a novel molecular interface that interacts specifically with the death domain of tradd.
  Evidence (PMID 7758105; Homo sapiens, HEK-293 cell): We have identified a novel 34 kda protein, designated tradd, that specifically interacts with an intracellular domain of tnfr1 tradd interacts with the death domain of tnfrsf1a to initiate distinct signaling cascades for two of the most important biological activities of tnf, nf-kb activation and programmed cell death tradd, a novel protein that specifically interacts with the death domain of tnfr1 and activates signaling pathways for both of these activities when overexpressed.
  Evidence (PMID 21232017; Mus musculus, MEF cell, macrophage): TRADD and RIP1 contain a C‐terminal death domain which mediates binding to the death domain of TNFR1. Upon association with ligated TNFR1, TRADD further recruits the adapter protein TRAF2 via its N‐terminal TRAF‐binding domain

TNFRSF1A up-regulates MAPK14 (indirect).
  Evidence (PMID 17151142; Mus musculus, C2C12 cell): These results indicate that TNF-alpha regulates myogenesis and muscle regeneration as a key activator of p38.
  Evidence (PMID 11672426; Homo sapiens, HeLa cell): Conversely, only activation of the TNFR1 could stimulate mitogen-activated protein kinase (MAPK) or p38 MAPK activities in a time-dependent manner.

TNFRSF1A up-regulates the activity of MAPK14 (indirect).
  Evidence (PMID 20887952): These results indicate that TNF-a-activated p38 pathway negatively controls the expansion of PAX7-positive SCs
  Evidence (PMID 17151142): [...] TNF-alpha is critical for p38 activation during the early stages of myoblast differentiation

TNFRSF1A up-regulates TRAF2.
  Evidence (PMID 10795740; Homo sapiens): We found that TNF-R1-mediated IKK activation requires both RIP and TRAF2 proteins. Although TRAF2 or RIP can be independently recruited to the TNF-R1 complex, neither one of them alone is capable of transducing the TNF signal that leads to IKK activation

TNFRSF1A destabilizes NFKBIA (indirect).
  Evidence (PMID 21232017; Mus musculus, MEF cell, macrophage): Tnfr1-induced phosforylation and degradarionn of ikb are almost completely abolished in tradd-deficient mefs,these hallmarks of classical nf-kn signaling are only attenuated in tradd-deficient macrophage.

NFKBIA (NF-kappa-B inhibitor alpha) down-regulates the activity of NfKb-p65/p50 (complex) by binding.
  Evidence (PMID 9914500; Homo sapiens): In nonstimulated cells, nf-kappab is present in the cytosol where it is complexed to its inhibitor ikappab however, we found that only one of the activities, namely the ikk1/2 complex, exists as a pre-assembled kinase-substrate complex in which the ikks are directly or indirectly associated with several nf-kappab-related and ikappab-related proteins: rela, relb, crel, p100, p105, ikappa balpha, ikappa bbeta and ikappa bepsilon.
  Evidence (PMID 1340770; Homo sapiens): Nf-kappa b is an inducible transcription factor comprised of a 50-kd (p50) and a 65-kd (p65) subunit. Induction of nf-kappa b activity, which is a critical event in many signal transduction pathways, involves release from a cytoplasmic inhibitory protein, i kappa b, followed by translocation of the active transcription factor complex into the nucleus. we demonstrate by in vitro and in vivo methods that the recently cloned i kappa b/mad-3 interacts with both the p50 and p65 subunits of nf-kappa b

TRAF2 (TNF receptor-associated factor 2) up-regulates the activity of RIPK1 by binding.
  Evidence (PMID 21232017; Mus musculus, MEF cell, macrophage): Rip1 is known to directly interact with traf2

TRAF2 up-regulates the activity of RIPK1 by ubiquitination at Lys377 (NEPSLQSkLQDEANY).
  Evidence (PMID 15175328; Mus musculus, MEF cell): Taken together, these data suggest that Traf2 may be the E3 ubiquitin ligase that initiates TNF-α signaling, potentially by ubiquitinating Rip1. In the absence of Traf2, TNF-alpha-induced ubiquitination of Rip1 is impaired, suggesting that Traf2 may be the E3 ubiquitin ligase responsible for the TNF-alpha-dependent, ubiquitination of Rip1. Finally, recruitment of the ubiquitinated Tak1 complex is dependent on the presence of Rip1, suggesting that Rip1 ubiquitination rather than its phosphorylation is critical in signaling.
  Evidence (PMID 18621737; Homo sapiens): Following binding to tradd, traf2 was thought to mediate non-degradative lys-63-linked polyubiquitination of rip1 via its ring e3 ligase domain. Rip1 is known to directly interact with traf2.
  Evidence (PMID 21232017; Mus musculus, MEF cell, macrophage): Following binding to tradd, traf2 was thought to mediate non-degradative lys-63-linked polyubiquitination of rip1 via its ring e3 ligase domain. Rip1 is known to directly interact with traf2.
  Evidence (PMID 9712898; Homo sapiens): Following binding to tradd, traf2 was thought to mediate non-degradative lys-63-linked polyubiquitination of rip1 via its ring e3 ligase domain. Rip1 is known to directly interact with traf2.
  Evidence (PMID 8702708; Homo sapiens, HEK-293 cell): Following binding to tradd, traf2 was thought to mediate non-degradative lys-63-linked polyubiquitination of rip1 via its ring e3 ligase domain. Rip1 is known to directly interact with traf2.

TRAF2 up-regulates RIPK1.
  Evidence (PMID 10795740; Homo sapiens): We found that TNF-R1-mediated IKK activation requires both RIP and TRAF2 proteins. Although TRAF2 or RIP can be independently recruited to the TNF-R1 complex, neither one of them alone is capable of transducing the TNF signal that leads to IKK activation

TRADD (Tumor necrosis factor receptor type 1-associated DEATH domain protein) up-regulates the activity of TRAF2 by binding.
  Evidence (PMID 27383048; Homo sapiens, HEK-293 cell): Upon stimulation with TNFα, TNFR1 recruits TRADD, which provides a scaffold for the assembly of complex I at the plasma membrane by binding with RIP1, TRAF2 and cIAP.
  Evidence (PMID 14585074; Mus musculus): Tradd mediates recruitment of the traf2 adaptor protein
  Evidence (PMID 18621737; Mus musculus, fibrosarcoma cell): The high affinity of the tradd-traf2 interaction is required for efficient suppression of apoptosis upon stimulation of the tumor necrosis factor receptor1 (tnfr1), tnf-receptor-associated death domain (tradd) provides a scaffold for the assembly of complex i at the plasma membrane by binding receptor interacting protein 1 (rip1), tnfreceptor- associated factor 2 ,traf2 these results provide evidence that tradd can serve as an adaptor protein and recruit traf1, traf2, or both to tnfrsf1a. The demonstration that tradd interacts with traf2 and fadd, and can recruit both to tnfrsf1a, suggested that traf2 and fadd may be involved in tnfrsf1a tradd-mediated signaling. That these interactions define two distinct signaling pathways emanating from tradd (figure 9) is supported by the ability of traf2 and fadd to activate nf-kb and induce apoptosis, respectively.

TRADD up-regulates the activity of RIPK1 by binding.
  Evidence (PMID 8612133; Homo sapiens): We show that tradd interacts strongly with rip;rip is a serinethreonine kinase that is recruited by tradd to tnfr1 in a tnf-dependent process.

MAPK14 (Mitogen-activated protein kinase 14) up-regulates the activity of Polycomb repressive complex 2 (complex) by phosphorylation.
  Evidence (PMID 20887952; Cricetulus griseus, skeletal muscle satellite cell): The chromatin redistribution of PRC2 in differentiating SCs is regulated by the p38a kinase, which promotes the formation of a complex containing p38a, EZH2, and YY1, via direct phosphorylation of EZH2.

MAPK14 up-regulates the activity of MYOD1 (indirect).
  Evidence (PMID 15466486; Homo sapiens, muscle, skeletal muscle): Here, we show that p38 activity facilitates myod and mef2 binding at a subset of late-activated promoters, and the binding of mef2d recruits pol ii.

MAPK14 down-regulates the activity of ZFP36 by phosphorylation.
  Evidence (PMID 25815583; Cricetulus griseus, skeletal muscle satellite cell): TTP appears to be a p38α/β MAPK target and pretreating skeletal muscle with a p38α/β MAPK inhibitor reduces TTP phosphorylation.

MAPK14 up-regulates Proliferation (phenotype) (indirect).
  Evidence (PMID 15824134; Homo sapiens, skeletal muscle): Inhibition of p38 / MAPKs (a) promotes exit from the cell cycle, (b) prevents differentiation, and (c) insulates the cell from most external stimuli allowing the satellite cell to maintain a quiescent state. Activation of satellite cells and p38 / MAPKs occurs concomitantly, providing further support that these MAPKs function as a molecular switch for satellite cell activation

ZFP36 (mRNA decay activator protein ZFP36) destabilizes MYOD1 by post transcriptional regulation.
  Evidence (PMID 25815583): The TTP binding site in the 3′ UTR of MyoD would permit TTP-mediated mRNA decay

RIPK1 (Receptor-interacting serine/threonine-protein kinase 1) up-regulates the activity of RIPK1 by phosphorylation at Ser161 (IADLGLAsFKMWSKL), Ser20 (KSSDFLEsAELDSGG), Ser14 (LNVIKMKsSDFLESA), Ser15 (NVIKMKSsDFLESAE), Ser166 (LASFKMWsKLNNEEH).
  Evidence (PMID 18408713; in vitro): These data suggest that Ser14/15, Ser20, Ser161 and Ser166 represent autophosphorylation sites in vitro, detected in the RIP1 kinase assay (Fig. 1)

RIPK1 up-regulates the activity of IKK-complex (complex) by binding.
  Evidence (PMID 10795740; Mus musculus, fibroblast): We found that TNF-R1-mediated IKK activation requires both RIP and TRAF2 proteins. Although TRAF2 or RIP can be independently recruited to the TNF-R1 complex, neither one of them alone is capable of transducing the TNF signal that leads to IKK activation

NfKb-p65/p50 (complex: NFKB1, RELA) down-regulates MYOD1.
  Evidence (PMID 20219869; Homo sapiens, skeletal muscle): Furthermore, NF-kB activation can cause destabilization of MyoD mRNA and degradation of MyoD protein (35, 49), which would further impede muscle differentiation

NfKb-p65/p50 (complex) up-regulates Proliferation (phenotype) (indirect).
  Evidence (PMID 22021368; Homo sapiens): In normal hematopoiesis, AML1 suppresses NF-κB signaling and thus may contribute to inhibition of excessive proliferation of hematopoietic cells.
  Evidence (PMID 11359934; Homo sapiens): The nuclear factor-kappaB (NF-kappaB) family of transcription factors has been shown to regulate proliferation in several cell types.

NfKb-p65/p50 (complex) increases the expression of TNF by transcriptional regulation (indirect).
  Evidence (PMID 20219869; Homo sapiens, skeletal muscle): Once in the nucleus, NF-kB can induce the transcription of iNOS, TNF-alpha, and IL-1, which may then promote further NF-kB activation, as well as elevate the expression of other inflammatory mediators such as CCL2 and IL-6.

TNF (Tumor necrosis factor) up-regulates the activity of TNFRSF1A by binding.
  Evidence (PMID 17151142; Homo sapiens): TNF-α has two distinct plasma membrane receptors known as p55 and p75. These data indicate that myogenic activation of p38 requires TNF-alpha receptor-mediated signaling
  Evidence (PMID 14732063; Homo sapiens): Tumour necrosis factor (TNF) exerts two main effects: a beneficial one as an anti-infection, anti-tumour cytokine, and a detrimental one in the systemic inflammatory response syndrome (SIRS). Two receptors (TNF-R) mediate these effects. two distinct types of TNF-Rs have been identified and molecularly cloned: TNF-R55 (also referred to as TNFR1, p55 or CD120a) and TNF-R75 (also called TNFR2, p75 or CD120b)
  Evidence (PMID 21133840; Homo sapiens): TNF alpha and IFN gamma exhibit a cross-talk at the level of TNFR1 to induce activation of macrophages
  Evidence (PMID 23070005; Homo sapiens): For TNFR1, the cytokine TNFα binds to the receptor and triggers its trimerization, which leads to the assembly of the receptor complex and initiation of signaling.
  Evidence (PMID 10634209; Homo sapiens): TNF-induced apoptosis is mediated primarily through the activation of type I receptors
  Evidence (PMID 11502070; Homo sapiens): Binding of tnf to the extracellular domain of tnfrsf1a leads to homotrimerization.

TNF up-regulates the activity of MAPK14 (indirect).
  Evidence (PMID 16813528; Homo sapiens): These observations suggest that tnf-alpha activates p38 map kinase during the inflammatory response at the injured growth plate, and tnf-alpha-p38 signaling seems to be required for marrow mesenchymal cell proliferation and migration at the growth plate injury site and in cell culture.

TNF up-regulates the activity of NfKb-p65/p50 (complex) (indirect).
  Evidence (PMID 8530143; Homo sapiens): Data from our laboratory demonstrate that the TNF signal transduction pathway-mediating NF-kappa B activation involves two phospholipases, a phosphatidylcholine-specific phospholipase C (PC-PLC) and an endosomal acidic sphingomyelinase (aSMase). The aSMase activation by TNF is secondary to the generation of 1,2-diacylglycerol (DAG) produced by a TNF-responsive PC-PLC. SMase and its product ceramide induce degradation of the NF-kappa B inhibitor I kappa B as well as NF-kappa B activation.

IKK-complex (complex: IKBKB, CHUK, IKBKG) down-regulates NFKBIA by phosphorylation at Ser32 (LLDDRHDsGLDSMKD), Ser36 (RHDSGLDsMKDEEYE).
  Evidence (PMID 9346241; Homo sapiens): We described the purification of a 900 kda protein kinase complex, the ikb kinase (ikk), that phosphorylates ikbalfa and ikbbeta at the sites that mediate their ubiquitination and degradation
  Evidence (PMID 21232017; Homo sapiens): Tak1 become activated and then phosphorilates and activates ikk2 which in turn now phosphorylates ikba, marking it for k48-ubiquitination and proteasomal degradation

IKK-complex (complex) destabilizes NFKBIA by phosphorylation at Ser36 (RHDSGLDsMKDEEYE).
  Evidence (PMID 9346241; Homo sapiens, HeLa cell): We described the purification of a 900 kda protein kinase complex, the ikb kinase (ikk), that phosphorylates ikbalfa and ikbbeta at the sites that mediate their ubiquitination and degradation

IKK-complex (complex) up-regulates NfKb-p65/p50 (complex) by phosphorylation.
  Evidence (PMID 15489227; Homo sapiens): Chromatographic fractionation of cell extracts allowed the identification of two distinct enzymatic activities phosphorylating ser-536. Peak 1 represents an unknown kinase, whereas peak 2 contained ikkalpha, ikkbeta, ikkepsilon, and tbk1. collectively, our results provide evidence for at least five kinases that converge on ser-536 of p65 and a novel function for this phosphorylation site in the recruitment of components of the basal transcriptional machinery to the interleukin-8 promoter.
  Evidence (PMID 19609947; Homo sapiens, HEK-293 cell): Our data suggest that the stimulation of nfkb by akt is dependent on the phosphorylation of p65 at s534, mediated by ikk (ikb kinase) alfa and beta.

IKK-complex (complex) down-regulates IKK-complex (complex) by phosphorylation.
  Evidence (PMID 10195894; Homo sapiens): Once activated, ikkbeta autophosphorylated at a carboxyl-terminal serine cluster. Such phosphorylation decreased ikk activity and may prevent prolonged activation of the inflammatory response

Genes: AEBP2, CHUK, EED, EZH2, IKBKB, IKBKG, MAPK14, MYOD1, NFKB1, NFKBIA, PAX7, RBBP4, RELA, RIPK1, SUZ12, TNF, TNFRSF1A, TRADD, TRAF2, YY1, ZFP36

Pathway: Satellite: TNFA
SIGNOR pathway: SIGNOR-ScTNFA

Tumor necrosis factor (TNF)-alpha is a potent mitogen during the muscle regeneration process, being able to modulate satellite cell proliferation and differentiation. Proliferation is linked to the NF-kB regulation and the activation of p38/MAPK14 with the chromatin redistribution of PRC2.